Candidate Homo sapiens genes, from OCR of the figure and alias matching: FGFR3, APP, NTRK1, NGF

Caption: NGF/TrkA pathway modulates Amyloid Precursor Protein (APP) metabolism and synaptic functions in adult forebrain cholinergic neurons. (1) Studies reported in this review and in former studies indicate that the stretch of 16 amino acids (597–613) of the juxtamembrane region of APP-695 molecule (human APP numbering) contains also the binding sites for the NGF receptors TrkA and p75, as well as the cleavage sites for α- and β-secretase; (2) Such tight proximity might allow NGF-TrkA complex to stimulate α-secretase activity in the plasmamembrane (PM) and APP trafficking from the PM to the Golgi (arrow), and most probably back to PM (dashed arrow), also enriched of α-secretase. By recycling APP through neuronal compartments where β-secretase is poorly represented, NGF ensures the preferential anti-amyloidogenic cleavage of APP by the α-secretase; (3) At the synaptic compartment, NGF/TrkA pathway sustains the expression level of synaptic vesicle proteins, like synapsin and synaptophysin, and the consequent Ach release, thus subserving physiological synaptic functions in cholinergic neurons. (BFCN, basal forebrain cholinergic neurons; APP, Amyloid precursor protein; PM, plasmamembrane; Ach, acetylcholine). The illustration was realized by V.T., with the help of Isabella Triaca for graphic elaboration.
Paper: The Intersection of NGF/TrkA Signaling and Amyloid Precursor Protein Processing in Alzheimer’s Disease Neuropathology. Nadia Canu, et al. Int J Mol Sci. 2017 Jun;18(6):1319. PMC5486140, Figure 1
Pathway figure: NGF/TrkA pathway modulates Amyloid Precursor Protein (APP) metabolism and synaptic functions in adult forebrain cholinergic neurons
